A KEGG ortholog group

## Functional classification
  KEGG Orthology (KO) > Not Included in Pathway or Brite > Poorly characterized > Function unknown

This ortholog is uncharacterized protein.
KEGG ortholog K09943

## Cross-references
  COG: COG3399
